Text mining of the figure suggests these Homo sapiens genes: SMAD2, SMAD3, SMAD4, CTNNB1, MTOR, TF

Caption: Molecular mechanisms lead to uterine fibrosis. (A) Schematic representation of fibrosis progression. This illustration outlines the key cellular and molecular events driving fibrosis development, including excessive ECM accumulation, fibroblast activation, and inflammatory signaling. (B) Integrated signaling pathways involved in fibrosis modulation. These include: the wingless-type MMTV integration site family (Wnt)/β-catenin pathway which promotes fibroblast activation and ECM production. Evidence is currently limited to human and rodent models; bovine-specific data are lacking. The transforming growth factor beta (TGF-β) signaling pathway, primarily via the suppressor of mother against decapentaplegic (Smad) cascade, plays a central role in fibrosis by inducing myofibroblast differentiation and collagen synthesis. Validated in bovine and equine endometrium. The phosphatidylinositol-3 kinase (PI3K)-Akt-mammalian target of rapamycin (mTOR) pathway contributes to cell survival, proliferation, and metabolic adaptations that exacerbate fibrosis. There has been no direct validation in cattle uterine tissue, though pathway components are conserved. Estrogen modulates fibrosis by inhibiting the TGF-β/Smad signaling pathway, leading to Smad complex degradation and reduced fibrotic response. This anti-fibrotic role is supported by in vitro studies using bovine endometrial epithelial cells. The Hippo-Yes-associated protein (YAP)/transcriptional coactivator with PDZ-binding motif (TAZ) pathway regulates cellular mechanotransduction and fibrosis-related gene expression, influencing fibroblast activation and tissue remodeling. Established in human uterine fibroid models; not yet validated in bovine uterus. These pathways collectively determine the balance between tissue repair and fibrotic progression. Species-specific differences should be considered when interpreting these molecular interactions in the context of cattle reproduction
Paper: Biological Aging and Uterine Fibrosis in Cattle: Reproductive Trade-Offs from Enhanced Productivity. Yuta Matsuno, et al. Cells. 2025 Jul;14(13). PMC12249078, F3
Pathway figure: Molecular mechanisms lead to uterine fibrosis
